Organism: Mus musculus
Source: PhosphoSitePlus regulatory sites

Modified sites with a known effect (2):
- S971 phosphorylation: QSVSPIRsSIKTDNR | process: cell cycle regulation; DNA repair, induced | PMID 15485917; 35409089
- S1152 phosphorylation: LRRESSRsPSPVTHA | function: molecular association, regulation; ubiquitination; intracellular localization; phosphorylation; enzymatic activity, induced | process: DNA repair, induced; apoptosis, altered | protein binding: SKP2 (induced); NBS1 (induced) | note: induces CHK1-S345 and RPA2-S4/8 10 phosphorylation and NBS1 ubiquitination;  confers resistance to gamma-radiation by preventing radiation-induced apoptosis; required for proper skin structure and hair regeneration; recruits ATM to DSBs;  required for tumor prevention | PMID 19996295; 36065181

Protein: Brca1 (breast cancer 1, early onset)
Protein type: EC 6.3.2.-; Nuclear receptor co-regulator; Transcription, coactivator/corepressor; Tumor suppressor; UBIQUITIN LIGASE; Ubiquitin conjugating system; Ubiquitin ligase
UniProt: P48754
